RHEA:10732: firefly luciferase

Enzyme classification: EC 1.13.12.7, firefly luciferase
Equation: firefly D-luciferin + ATP + O2 = firefly oxyluciferin + hnu + AMP + CO2 + diphosphate
Left side:
- firefly D-luciferin [Photinus luciferin(1−)]: CHEBI:58038; formula C11H7N2O3S2, charge -1; SMILES O=C([O-])[C@H]1CSC(c2nc3ccc(O)cc3s2)=N1
- ATP [ATP(4−)]: CHEBI:30616; formula C10H12N5O13P3, charge -4; SMILES Nc1ncnc2c1ncn2[C@@H]1O[C@H](COP(=O)([O-])OP(=O)([O-])OP(=O)([O-])[O-])[C@@H](O)[C@H]1O
- O2 [dioxygen]: CHEBI:15379; formula O2, charge 0; SMILES O=O
Right side:
- firefly oxyluciferin [oxidized Photinus luciferin]: CHEBI:16792; formula C10H6N2O2S2, charge 0; SMILES O=C1CSC(c2nc3ccc(O)cc3s2)=N1
- hnu [photon]: CHEBI:30212
- AMP [adenosine 5'-monophosphate(2−)]: CHEBI:456215; formula C10H12N5O7P, charge -2; SMILES Nc1ncnc2c1ncn2[C@@H]1O[C@H](COP(=O)([O-])[O-])[C@@H](O)[C@H]1O
- CO2 [carbon dioxide]: CHEBI:16526; formula CO2, charge 0; SMILES O=C=O
- diphosphate [diphosphate(3−)]: CHEBI:33019; formula HO7P2, charge -3; SMILES O=P([O-])([O-])OP(=O)([O-])O
Reaction SMILES (left to right): [H][C@]1(C(=O)[O-])CSC(/C2=N/C3=C(C=C(O)C=C3)S2)=N1.NC1=NC=NC2=C1N=CN2[C@@H]1O[C@H](COP(=O)([O-])OP(=O)([O-])OP(=O)([O-])[O-])[C@@H](O)[C@H]1O.O=O>>O=C1CSC(C2=NC3=CC=C(O)C=C3S2)=N1.NC1=NC=NC2=C1N=CN2[C@@H]1O[C@H](COP(=O)([O-])[O-])[C@@H](O)[C@H]1O.O=C=O.O=P([O-])([O-])OP(=O)([O-])O
Status: approved, chemically balanced.
Gene Ontology function: GO:0047077 Photinus-luciferin 4-monooxygenase (ATP-hydrolyzing) activity
Cross-references: MetaCyc 1.13.12.7-RXN; M-CSA M0128; KEGG R04036

Enzymes curated in Swiss-Prot (5 proteins, 5 organisms):
- Luciola mingrelica (Southern Russian firefly): Luciferin 4-monooxygenase (Q26304; experimental; PMID:2801227)
- Aquatica lateralis (Heike firefly) (Luciola lateralis): Luciferin 4-monooxygenase (Q01158; by similarity)
- Nipponoluciola cruciata (Genji firefly) (Luciola cruciata): Luciferin 4-monooxygenase (P13129; by similarity)
- Photinus pyralis (Common eastern firefly) (Lampyris pyralis): Luciferin 4-monooxygenase (P08659; by similarity)
- Photuris pensylvanica (Pennsylania firefly): Luciferin 4-monooxygenase (Q27757; by similarity)

Literature: PMID:2801227
